Organism: Saccharomyces cerevisiae S288C
Source: YHTP2008, clusters from affinity purification and mass spectrometry

Subunits:
- YJR136C
- YKL033W

Complex: High-throughput cluster 236